NAD+ lyase [(1''-3')-cyclic adenosine diphosphate-beta-D-ribose-forming]
KEGG reaction R13691

## Equation
NAD+ <=> (1''-3')-Cyclic adenosine diphosphate-beta-D-ribose + Nicotinamide
